Organisms with evidence: Methylococcus capsulatus str. Bath, Methylosinus trichosporium OB3b
Source: MetaCyc

Steps:
1. methane + NAD(P)H + oxygen + H+ => methanol + NAD(P)+ + H2O (EC 1.14.13.25)
   enzyme: methane monooxygenase [Methylococcus capsulatus], encoded by orfY (MCA1199) + mmoB (MCA1196) + mmoC (MCA1200) + mmoX (MCA1194) + mmoY (MCA1195) + mmoZ (MCA1198); cofactors: binuclear non-heme iron cluster
   enzyme: methane monooxygenase [Methylosinus trichosporium], encoded by mmoY (P27354) + mmoZ (P27355) + mmoC (Q53563) + mmoB (P27356) + orfY (Q53562); cofactors: binuclear non-heme iron cluster
   enzyme: methane monooxygenase [Methylosinus trichosporium], encoded by mmoX

Genes (6): orfY, mmoB, mmoC, mmoX, mmoY, mmoZ

This is the pathway methane oxidation to methanol I

Identifier: PWY-1641
Synonyms: methanotrophy
Pathway class: methane oxidation to methanol
Expected taxonomic range: Pseudomonadota
